# Mitochondrial respiratory chain complex I, testis-specific variant
Organism: Drosophila melanogaster
Complex Portal accession: CPX-8638
Assembly: Hetero-43mer

Catalyses the first step of electron transport by the oxidation of NADH, thus providing two electrons for the reduction of ubiquinone. Electron transfer is coupled with the translocation of protons across the membrane, generating a proton motive force.

Gene Ontology: respiratory chain complex I (GO:0045271); NADH dehydrogenase (ubiquinone) activity (GO:0008137); mitochondrial electron transport, NADH to ubiquinone (GO:0006120)

Components:
- ND-51L2 (UniProt A1Z9Z7), 1 copy
- ND-51L1 (UniProt A1ZAW7), 1 copy
- ND-MWFE (UniProt A8DYC4), 1 copy
- di-mu-sulfido-diiron (CHEBI:190135), 1 copy
- tetra-mu3-sulfido-tetrairon (CHEBI:49883), 5 copies
- FMN(3-) (CHEBI:58210), 1 copy
- ND-B14.5A (UniProt O97418), 1 copy
- ND2 (NADH-ubiquinone oxidoreductase chain 2, UniProt P03896), 1 copy
- ND1 (NADH-ubiquinone oxidoreductase chain 1, UniProt P18929), 1 copy
- ND3 (NADH-ubiquinone oxidoreductase chain 3, UniProt P18930), 1 copy
- ND4 (NADH-ubiquinone oxidoreductase chain 4, UniProt P18931), 1 copy
- ND5 (NADH-ubiquinone oxidoreductase chain 5, UniProt P18932), 1 copy
- ND6 (NADH-ubiquinone oxidoreductase chain 6, UniProt P18933), 1 copy
- ND4L (NADH-ubiquinone oxidoreductase chain 4L, UniProt P18934), 1 copy
- ND-42 (NADH dehydrogenase [ubiquinone] 1 alpha subcomplex subunit 10, mitochondrial, UniProt P91929), 1 copy
- ND-B15 (UniProt Q6IDF5), 1 copy
- ND-B14.7 (UniProt Q7JYH3), 1 copy
- ND-B14 (UniProt Q7JZK1), 1 copy
- ND-15 (UniProt Q7K1C0), 1 copy
- ND-AGGG (UniProt Q7PL91), 1 copy
- ND-75 (NADH-ubiquinone oxidoreductase 75 kDa subunit, mitochondrial, UniProt Q94511), 1 copy
- ND-ACP (Acyl carrier protein, mitochondrial, UniProt Q94519), 1 copy
- NP15.6 (UniProt Q9V3L7), 1 copy
- ND-B17 (UniProt Q9V3W2), 1 copy
- ND-49L (UniProt Q9VBR4), 1 copy
- ND-23 (NADH dehydrogenase (ubiquinone) 23 kDa subunit, UniProt Q9VF27), 1 copy
- ND-B22 (UniProt Q9VJZ4), 1 copy
- ND-13A (UniProt Q9VMU0), 1 copy
- ND-39 (UniProt Q9VPE2), 1 copy
- ND-B17.2 (UniProt Q9VQD7), 1 copy
- ND-B14.5B (UniProt Q9VQM2), 1 copy
- ND-PDSW (UniProt Q9VQR2), 1 copy
- ND-B8 (UniProt Q9VR00), 1 copy
- ND-13B (UniProt Q9VTB4), 1 copy
- ND-SGDH (UniProt Q9VTU2), 1 copy
- ND-18 (NADH dehydrogenase [ubiquinone] iron-sulfur protein 4, mitochondrial, UniProt Q9VWI0), 1 copy
- ND-24 (UniProt Q9VX36), 1 copy
- ND-20 (UniProt Q9VXK7), 1 copy
- ND-B18 (UniProt Q9VXZ0), 1 copy
- NdufV3 (UniProt Q9VZ01), 1 copy
- ND-30 (NADH dehydrogenase [ubiquinone] iron-sulfur protein 3, mitochondrial, UniProt Q9VZU4), 1 copy
- ND-19 (UniProt Q9W125), 1 copy
- ND-B12 (UniProt Q9W2E8), 1 copy
- ND-MNLL (UniProt Q9W3N7), 1 copy
- ND-ASHI (UniProt Q9W3X7), 1 copy
- ND-B16.6 (UniProt Q9W402), 1 copy

EC: 7.1.1.2
Rhea reactions: RHEA:29091
Evidence: physical interaction evidence used in manual assertion (ECO:0000353)
References: PMID 36952377, PMID 31485716